Candidate Homo sapiens genes, from OCR of the figure and alias matching: HBS1L, MAP2K7, MECR, TCFL5, EBF1, SLC31A1

Caption: Current model for the ethylene signal transduction pathway. The ethylene receptor complexes comprising subfamily I and II members act synergistically but differentially to activate the CTR1 PK activity in the ER without ethylene binding [,,]. Arabidopsis RTE1 and tomato GR are orthologous negative regulators of ethylene signaling and are localized in the ER and Golgi [,-]. CTR1 is probably an MKKK that activates multiple MKKs and MPKs as cascades, and outcomes of the activated cascades then phosphorylate the Thr592 and Thr546 residues of the transcription factors EIN3 and EIL1, respectively, in the nucleus [,,]. The CTR1-dependent phosphorylation of EIN3 and EIL1 might enhance their interaction with the F-box proteins EBF1 and EBF2 to promote protein degradation through the 26S proteasome and suppress ethylene signaling [,-,]. Upon ethylene binding to the receptors, CTR1 is inactivated, resulting in the simultaneous suppression of the CTR1–MAPK pathway and the activation of the MKK9–MPK3 and -6 cascade, which phosphorylates the Thr174 and Thr176 of EIN3 and EIL1, respectively, in the nucleus []. MKK9–MPK3 and -6-dependent phosphorylation of EIN3 and EIL1 probably increases their stability by reducing their interaction with EBF1 and -2. It is unclear whether MKK9–MPK3 and -6 is activated by an MKKK that is different from CTR1. The expression of MKK7 is activated by ethylene and might act in long-term responses []. EIN2 is a membrane protein that is crucial for the accumulation of EIN3 [,]. EIN5 (EIN7, XRN4, AIN1) indirectly affects the transcript levels of EBF1 and -2 [-].
Paper: Emerging connections in the ethylene signaling network. Sang-Dong Yoo, et al. Trends Plant Sci. ;14(5):270-279. PMC3063992, F2
Pathway figure: Current model for the ethylene signal transduction pathway
